TRNA-queuosine biosynthesis in Amoebophilus asiaticus (strain 5a2)

Class: tRNA modification

Member: S-adenosylmethionine:tRNA ribosyltransferase-isomerase, gene queA (Aasi_0780), UniProt B3ESF6, EC 2.4.99.17
  7-aminomethyl-7-carbaguanosine(34) in tRNA + S-adenosyl-L-methionine = epoxyqueuosine(34) in tRNA + adenine + L-methionine + 2 H(+) [RHEA:32155]
  Location: Cytoplasm
  Function: Transfers and isomerizes the ribose moiety from AdoMet to the 7-aminomethyl group of 7-deazaguanine (preQ1-tRNA) to give epoxyqueuosine (oQ-tRNA).
  Evidence for the pathway: by sequence model
